Pathway figure: Insufficient Activation of RIG-I–Like Signaling Pathway Contributes to Highly Efficient Replication of Porcine Picornaviruses in IBRS-2 Cells
Paper: The Insufficient Activation of RIG-I–Like Signaling Pathway Contributes to Highly Efficient Replication of Porcine Picornaviruses in IBRS-2 Cells. Xiangle Zhang, et al. Mol Cell Proteomics. 2021;20:100147. PMC8503670, F11

Caption: Schematic overview of the RLR signaling pathway and JAK-STAT signaling pathway in IBRS-2 and PK-15 cell lines.A, the signal transduction from TBK1 to IRF3 in the RLR signaling pathway in IBRS-2 cells is dysfunctional, whereas the JAK-STAT signaling pathway is functioning properly during porcine picornavirus infection. The aberrant production of type I IFNs contributes to rapid replication of the virus. B, both the RLR signaling pathway and JAK-STAT signaling pathway function properly in PK-15 cells during porcine picornavirus infection, which resulted in a slower replication of the virus compared with that in IBRS-2 cells. IBRS-2, Instituto Biologico-Rim Suino-2; IFN, interferon; IRF3, IFN regulatory factor 3; JAK-STAT, Janus kinase signal transducer and activator of transcription; PK-15, porcine kidney-15 cells; RLR, RIG-I–like receptor; TBK1, TANK-binding kinase 1.
